1,2-di-(9Z-hexadecenoyl)-sn-glycerol + CDP-choline = 1,2-di-(9Z-hexadecenoyl)-sn-glycero-3-phosphocholine + CMP + H(+)
Rhea reaction RHEA:54336

Left side:
- 1,2-di-(9Z-hexadecenoyl)-sn-glycerol [1,2-di-palmitoleoyl-2-sn-glycerol]: CHEBI:84417; formula C35H64O5, charge 0; SMILES CCCCCC/C=C\CCCCCCCC(=O)OC[C@H](CO)OC(=O)CCCCCCC/C=C\CCCCCC
- CDP-choline [CDP-choline(1−)]: CHEBI:58779; formula C14H25N4O11P2, charge -1; SMILES C[N+](C)(C)CCOP(=O)([O-])OP(=O)([O-])OC[C@H]1O[C@@H](n2ccc(N)nc2=O)[C@H](O)[C@@H]1O
Right side:
- 1,2-di-(9Z-hexadecenoyl)-sn-glycero-3-phosphocholine [1,2-dipalmitoleoyl-sn-glycero-3-phosphocholine]: CHEBI:83717; formula C40H76NO8P, charge 0; SMILES CCCCCC/C=C\CCCCCCCC(=O)OC[C@H](COP(=O)([O-])OCC[N+](C)(C)C)OC(=O)CCCCCCC/C=C\CCCCCC
- CMP [cytidine 5'-monophosphate(2−)]: CHEBI:60377; formula C9H12N3O8P, charge -2; SMILES Nc1ccn([C@@H]2O[C@H](COP(=O)([O-])[O-])[C@@H](O)[C@H]2O)c(=O)n1
- H(+) [hydron]: CHEBI:15378; formula H, charge 1; SMILES [H+]
Reaction SMILES (left to right): CCCCCC/C=C\CCCCCCCC(=O)OC[C@H](CO)OC(=O)CCCCCCC/C=C\CCCCCC.C[N+](C)(C)CCOP(=O)([O-])OP(=O)([O-])OC[C@H]1O[C@@H](N2C=CC(N)=NC2=O)[C@H](O)[C@@H]1O>>CCCCCC/C=C\CCCCCCCC(=O)OC[C@H](COP(=O)([O-])OCC[N+](C)(C)C)OC(=O)CCCCCCC/C=C\CCCCCC.NC1=NC(=O)N([C@@H]2O[C@H](COP(=O)([O-])[O-])[C@@H](O)[C@H]2O)C=C1.[H+]
Status: approved, chemically balanced.
Gene Ontology function: GO:0004142 diacylglycerol cholinephosphotransferase activity
Specific form of: CDP-choline + a 1,2-diacyl-sn-glycerol = a 1,2-diacyl-sn-glycero-3-phosphocholine + CMP + H(+) (RHEA:32939)

Enzymes curated in Swiss-Prot (6 proteins, 6 organisms):
- Homo sapiens (Human): CEPT1, Choline/ethanolaminephosphotransferase 1 (Q9Y6K0; physiological direction left-to-right; experimental; PMID:10191259)
- Gallus gallus (Chicken): CEPT1, Choline/ethanolaminephosphotransferase 1 (Q5ZKD1; physiological direction left-to-right; by similarity)
- Mus musculus (Mouse): Cept1, Choline/ethanolaminephosphotransferase 1 (Q8BGS7; physiological direction left-to-right; by similarity)
- Rattus norvegicus (Rat): Cept1, Choline/ethanolaminephosphotransferase 1 (Q6AXM5; physiological direction left-to-right; by similarity)
- Xenopus laevis (African clawed frog): cept1, Choline/ethanolaminephosphotransferase 1 (Q7ZYQ3; physiological direction left-to-right; by similarity)
- Xenopus tropicalis (Western clawed frog) (Silurana tropicalis): cept1, Choline/ethanolaminephosphotransferase 1 (Q28H54; physiological direction left-to-right; by similarity)

Literature: PMID:10191259
